Organism: Homo sapiens
Source: CORUM
Cell line: HEK293 cells
Purification: coimmunoprecipitation
Reference: PMID 25737955

Subunits (2):
- LPIN1 (lipin 1): Phosphatidate phosphatase LPIN1
- BSCL2 (BSCL2 lipid droplet biogenesis associated, seipin): Seipin; 12 copies

Complex: Seipin-lipin1 complex
Synonyms: BSCL2-LPIN1 complex
